Ligand: HPGDS
Organism: Homo sapiens
Protein name: Hematopoietic prostaglandin D synthase

Receptors in cell-cell communication lists:
PTGDR (Prostaglandin D2 receptor): listed by HPMR (via LIANA)
PTGDR2 (Prostaglandin D2 receptor 2): listed by HPMR (via LIANA)
TBXA2R (Thromboxane A2 receptor): listed by Pavlicev 2017